MSL3: innate immunity interactions
Curated in InnateDB. Organism: Homo sapiens.

- APP physically associates with MSL3 (physical association). protein array, PMID 21832049